Amino acid and derivative metabolism

Organism: Homo sapiens
Source: Reactome R-HSA-71291; GO: primary metabolic process (GO:0044238)

Part of: Metabolism
Child pathways:
- Phenylalanine and tyrosine metabolism
- Metabolism of polyamines
- Selenoamino acid metabolism
- Choline catabolism
- Glutamate and glutamine metabolism
- Melanin biosynthesis
- Serine metabolism
- Tryptophan catabolism
- Carnitine synthesis
- Aspartate and asparagine metabolism
- Branched-chain amino acid catabolism
- Histidine catabolism
- Proline catabolism
- Glyoxylate metabolism and glycine degradation
- Alanine metabolism
- Sulfur amino acid metabolism
- Threonine catabolism
- Creatine metabolism
- Urea cycle
- Metabolism of amine-derived hormones
- Lysine catabolism

Cellular metabolism of amino acids and related molecules includes the pathways for the catabolism of amino acids, the biosynthesis of the nonessential amino acids (alanine, arginine, aspartate, asparagine, cysteine, glutamate, glutamine, glycine, proline, and serine) and selenocysteine, the synthesis of urea, and the metabolism of carnitine, creatine, choline, polyamides, melanin, and amine-derived hormones. The metabolism of amino acids provides a balanced supply of amino acids for protein synthesis. In the fasting state, the catabolism of amino acids derived from breakdown of skeletal muscle protein and other sources is coupled to the processes of gluconeogenesis and ketogenesis to meet the body’s energy needs in the absence of dietary energy sources. These metabolic processes also provide the nitrogen atoms for the biosynthesis of nucleotides and heme, annotated as separate metabolic processes (Felig 1975; Häussinger 1990; Owen et al. 1979).
Transport of these molecuels across lipid bilayer membranes is annotated separately as part of the module on "transmembrane transport of small molecules".
PMID: 2205732, 1094924, 371355

Participating genes (sub-pathways included) (367): AADAT, AANAT, AASS, ACAD8, ACADSB, ACAT1, ACMSD, ADI1, ADO, ADRM1, AFMID, AGMAT, AGXT, AGXT2, AHCY, AIMP1, AIMP2, ALDH18A1, ALDH4A1, ALDH6A1, ALDH7A1, ALDH9A1, AMD1, AMDHD1, AMT, AOC1, APIP, ARG1, ARG2, ASL, ASMT, ASNS, ASPA, ASPG, ASPNAT, ASRGL1, ASS1, AUH, AZIN1, AZIN2, BBOX1, BCAT1, BCAT2, BCKDHA, BCKDHB, BCKDK, BHMT, BHMT2, CARNMT1, CARNS1, CAV1, CBS, CDO1, CGA, CHDH, CKB, CKM, CKMT1A, CKMT2, CPS1, CRAT, CRYM, CSAD, CTH, DAO, DARS1, DBH, DBT, DCT, DDC, DDO, DHTKD1, DIO1, DIO2, DIO3, DLD, DLST, DMGDH, DUOX1, DUOX2, DUOXA1, DUOXA2, ECHS1, EEF1E1, EEFSEC, ENOPH1, EPRS1, ETHE1, FAH, FAU, FMO1, FOLH1, FOLH1B, FTCD, GADL1, GAMT, GATM, GCDH, GCSH, GLDC, GLS, GLS2, GLUD1, GLUD2, GLUL, GLYAT, GNMT, GOT1, GOT2, GPT, GPT2, GRHPR, GSR, GSTZ1, HAAO, HAL, HAO1, HDC, HGD, HIBADH, HIBCH, HNMT, HOGA1, HPD, HSD17B10, HYKK, IARS1, IDO1, IDO2, IL4I1, INMT, IVD, IYD, J01866, KARS1, KGD4, KMO, KYAT1, KYAT3, KYNU, LARS1, M11167, MARS1, MAT1A, MCCC1, MCCC2, MPST, MRI1, MTAP, MTR, MTRR, NAALAD2, NAGS, NMRAL1, NNMT, NQO1, OAT, OAZ1, OAZ2, OAZ3, OCA2, ODC1, OGDH, OTC, PAH, PAOX, PAPSS1, PAPSS2, PCBD1, PHGDH, PHYKPL, PIPOX, PNMT, PPM1K, PRODH, PRODH2, PSAT1, PSMA1, PSMA2, PSMA3, PSMA4, PSMA5, PSMA6, PSMA7, PSMB1, PSMB2, PSMB3, PSMB4, PSMB5, PSMB6, PSMB7, PSMC1, PSMC2, PSMC3, PSMC4, PSMC5, PSMC6, PSMD1, PSMD11, PSMD12, PSMD13, PSMD14, PSMD2, PSMD3, PSMD6, PSMD7, PSMD8, PSPH, PSTK, PXMP2, PYCR1, PYCR2, PYCR3, QARS1, QDPR, RARS1, RIDA, RIMKLA, RIMKLB, RPL10, RPL10A, RPL10L, RPL11, RPL12, RPL13, RPL13A, RPL14, RPL15, RPL17, RPL18, RPL18A, RPL19, RPL21, RPL22, RPL22L1, RPL23, RPL23A, RPL24, RPL26, RPL26L1, RPL27, RPL27A, RPL28, RPL29, RPL3, RPL30, RPL31, RPL32, RPL34, RPL35, RPL35A, RPL36, RPL36A, RPL36AL, RPL37, RPL37A, RPL38, RPL39, RPL39L, RPL3L, RPL4, RPL41, RPL5, RPL6, RPL7, RPL7A, RPL8, RPL9, RPLP0, RPLP1, RPLP2, RPS10, RPS11, RPS12, RPS13, RPS14, RPS15, RPS15A, RPS16, RPS17, RPS18, RPS19, RPS2, RPS20, RPS21, RPS23, RPS24, RPS25, RPS26, RPS27, RPS27A, RPS27L, RPS28, RPS29, RPS3, RPS3A, RPS4X, RPS4Y1, RPS4Y2, RPS5, RPS6, RPS7, RPS8, RPS9, RPSA, SARDH, SARS1, SAT1, SCLY, SDS, SDSL, SECISBP2, SEM1, SEPHS2, SEPSECS, SERINC1, SERINC2, SERINC3, SERINC4, SERINC5, SHMT1, SIRT5, SLC22A4, SLC25A10, SLC25A12, SLC25A13, SLC25A15, SLC25A2, SLC25A21, SLC25A44, SLC36A4, SLC3A2, SLC44A1, SLC44A2, SLC45A2, SLC5A5, SLC6A11, SLC6A12, SLC6A7, SLC6A8, SLC7A5, SMOX, SMS, SQOR, SRM, SRR, SUOX, TAT, TDO2, TH, TMLHE, TP53, TPH1, TPH2, TPO, TSHB, TST, TSTD1, TXN2, TXNDC11, TXNRD1, TYR, TYRP1, UBA52, UROC1, V00589, X03205